Organism: Chelativorans sp. (strain BNC1)

Sub-pathway: 2,5-dioxopentanoate from D-glucarate
Step 2 of 2: Probable 5-dehydro-4-deoxyglucarate dehydratase, gene Meso_1947, UniProt Q11GY5, EC 4.2.1.41
  5-dehydro-4-deoxy-D-glucarate + H(+) = 2,5-dioxopentanoate + CO2 + H2O [RHEA:24608]
  Evidence for the pathway: by sequence model

Pathway: D-glucarate degradation (carbohydrate acid metabolism) in Chelativorans sp. (strain BNC1).
